Cytosine Methylation Dysregulation in Neonates Following Intrauterine Growth Restriction
Cytosine Methylation Dysregulation in Neonates Following Intrauterine Growth Restriction. Francine Einstein, et al. PLoS One. 2010;5(1):e8887. PMC2811176, F2

RefSeq IDs for 33 of the top 56 sites that mapped to genes were uploaded onto the “Core Analysis” tool of IPA. The second-highest scoring molecular interaction network was constructed by 35 nodes, 12 of which were located on the input list (shaded nodes), and is associated with the cell cycle, cellular function and maintenance, and connective tissue development and function. The nodal relationships are indicated by solid lines (direct interaction) and dashed lines (indirect interactions), with or without filled arrows indicating functional interaction or merely physical association, respectively. Additionally, filled arrows that are preceded by a terminal bar indicate inhibition as well as functional interaction. The shape of each node indicates the class of molecule: horizontal ovals are transcription factors, squares are growth factors, vertical rectangles are ion channels while horizontal rectangles are nuclear receptors, inverted triangles are kinases, vertical diamonds are enzymes while horizontal diamonds are peptidases, trapezoids are transporters, and circles correspond to “other” molecules. In alphabetical order, this network consists of BUD31, CECR1, Collagen(s), CPN1, CRY1, DHX8, FAM110B, FGF2, GIN1, GRIK4, HNF4A, INO80D, KNG1, LPIN3, MAP3K3, MPRIP, MRTO4, NOC3L, PPARA, PRICKLE4, PRSS3, RSF1, RUVBL2, SLC31A1, SLC35A1, SLC35A5, SLC39A1, SMARCA5, SPAST, TGFB1, TSKU, UXT, WRNIP1, XPNPEP2, and ZNHIT6.

Automatic matches of the figure's words to Homo sapiens gene names (unchecked): LPIN3, RSF1, DHX8, PRICKLE4, PPARA, FAM110B, NOC3L, CRY1, BUD31, ZNHIT6, TGFB1, HNF4A, CECR2, SPAST, SLC35A5, FGF2, WRNIP1, SLC35A1, MAP3K3, MRTO4, MPRIP, RUVBL2, KNG1, TSKU, INO80D, XPNPEP2, CPN1
